Organism: Homo sapiens

Receptors in cell-cell communication lists:
- ADORA1 (Adenosine receptor A1): listed by CellPhoneDB v5; Signaling by Adenosine; ligand-receptor
- ADORA2A (Adenosine receptor A2a): listed by CellPhoneDB v5; Signaling by Adenosine; ligand-receptor
- ADORA2B (Adenosine receptor A2b): listed by CellPhoneDB v5; Signaling by Adenosine; ligand-receptor
- ADORA3 (Adenosine receptor A3): listed by CellPhoneDB v5; Signaling by Adenosine; ligand-receptor

Ligand: Adenosine (made or released through SLC29A1+NT5E)